Triazophos: biotransformation pathway (enviPath, EAWAG-BBD)

Triazophos is a widely used organophosphorous insecticide, and its presence in the environment is increasing. It induces point mutations in the fruit fly, Drosophila melanogaster ([http://www.ncbi.nlm.nih.gov/pubmed/2123939|Velazquez et al., 1990]). Thus its microbial degradation is of interest. Diaphorobacter sp. TPD-1 can grow on triazophos as its sole source of carbon. The initial step in its degradation involves hydrolysis of the P-O ester to form 1-phenyl-3-hydroxy-1,2,4-triazole (PHT) and o,o-diethylphosphorothioate. Next, the triazole ring of PHT is cleaved to form (E)-1-formyl-2-phenyldiazene, with release of CH3NO2 as one or more compounds in one or more steps. The diazene is tranformed to 2-phenylhydrazinecarboxylate in one or two steps. The latter compound is decarboxylated to phenylhydrazine ([http://www.ncbi.nlm.nih.gov/pubmed/21212954|Yang et al., 2011]). The first reaction is well-characterized; there may be other routes to the other products. Klebsiella sp. E6 can grow on triazophos as its sole source of carbon, nitrogen and phosphorous. The first step in its degradation is the same as above. It can completely mineralize triazophos, but its degradation pathway has not been determined ([http://www.ncbi.nlm.nih.gov/pubmed/16243454|Wang et al., 2005]).